EC 2.7.11.33: [pyruvate, water dikinase] kinase

Reaction catalysed:
- [pyruvate, water dikinase] + ADP = [pyruvate, water dikinase]-phosphate + AMP + H(+)
Other names: PEPS kinase; PSRP
Comments:
- The enzyme from the bacterium Escherichia coli is bifunctional and catalyzes both the phosphorylation and dephosphorylation of EC 2.7.9.2; cf. EC 2.7.4.28.
- The enzyme is specific for a reaction intermediate form of EC 2.7.9.2, where it phosphorylates an active site histidine.
- It has no activity toward EC 2.7.9.1, (cf. EC 2.7.11.32).
- Formerly EC 2.7.11.n2.
Class: Transferases (EC 2.-.-.-) > Transferring phosphorus-containing groups (EC 2.7.-.-) > Protein-serine/threonine kinases (EC 2.7.11.-)
Rhea reactions: [pyruvate, water dikinase] + ADP = [pyruvate, water dikinase]-phosphate + AMP + H(+) (RHEA:46020)

Swiss-Prot proteins (206 in 206 organisms):
- Acidovorax ebreus (strain TPSY) (Diaphorobacter sp. (strain TPSY)): Dtpsy_2367 (B9MC99)
- Acidovorax sp. (strain JS42): Ajs_2880 (A1W9U6)
- Acinetobacter baumannii (strain AB0057): AB57_2500 (B7IBB3)
- Acinetobacter baumannii (strain AB307-0294): ABBFA_001301 (B7H0K8)
- Acinetobacter baumannii (strain ATCC 17978 / DSM 105126 / CIP 53.77 / LMG 1025 / NCDC KC755 / 5377): A1S_2163 (A3M6P6)
- Acinetobacter baumannii (strain AYE): ABAYE1392 (B0V7F2)
- Acinetobacter baumannii (strain SDF): ABSDF1578 (B0VM18)
- Acinetobacter baylyi (strain ATCC 33305 / BD413 / ADP1): ACIAD2422 (Q6F9R8)
- Aeromonas hydrophila subsp. hydrophila (strain ATCC 7966 / DSM 30187 / BCRC 13018 / CCUG 14551 / JCM 1027 / KCTC 2358 / NCIMB 9240 / NCTC 8049): AHA_2692 (A0KLP9)
- Aeromonas salmonicida (strain A449): ASA_2545 (A4SNV2)
- Albidiferax ferrireducens (strain ATCC BAA-621 / DSM 15236 / T118) (Rhodoferax ferrireducens): Rfer_2190 (Q21WD9)
- Alcanivorax borkumensis (strain ATCC 700651 / DSM 11573 / NCIMB 13689 / SK2): ABO_1428 (Q0VPM2)
- Alkalilimnicola ehrlichii (strain ATCC BAA-1101 / DSM 17681 / MLHE-1): Mlg_1889 (Q0A7F4)
- Alteromonas mediterranea (strain DSM 17117 / CIP 110805 / LMG 28347 / Deep ecotype): MADE_1008595 (B4RRY0)
- Aromatoleum aromaticum (strain DSM 19018 / LMG 30748 / EbN1) (Azoarcus sp. (strain EbN1)): AZOSEA33100 (Q5NZS9)
- Azoarcus olearius: azo2168 (A1K7I0)
- Azotobacter vinelandii (strain DJ / ATCC BAA-1303): Avin_23260 (C1DHB9)
- Bordetella avium (strain 197N): BAV1750 (Q2L142)
- Bordetella bronchiseptica (strain ATCC BAA-588 / NCTC 13252 / RB50) (Alcaligenes bronchisepticus): BB2621 (Q7WJ78)
- Bordetella parapertussis (strain 12822 / ATCC BAA-587 / NCTC 13253): BPP1543 (Q7WA44)
- Bordetella pertussis (strain Tohama I / ATCC BAA-589 / NCTC 13251): BP1435 (Q7VYB4)
- Burkholderia ambifaria (strain ATCC BAA-244 / DSM 16087 / CCUG 44356 / LMG 19182 / AMMD) (Burkholderia cepacia (strain AMMD)): Bamb_2036 (Q0BE31)
- Burkholderia ambifaria (strain MC40-6): BamMC406_1905 (B1YS58)
- Burkholderia cenocepacia (strain ATCC BAA-245 / DSM 16553 / LMG 16656 / NCTC 13227 / J2315 / CF5610) (Burkholderia cepacia (strain J2315)): BceJ2315_20370 (B4EC82)
- Burkholderia cenocepacia (strain HI2424): Bcen2424_2003 (A0K8C7)
- Burkholderia lata (strain ATCC 17760 / DSM 23089 / LMG 22485 / NCIMB 9086 / R18194 / 383): Bcep18194_A5313 (Q39F59)
- Burkholderia mallei (strain ATCC 23344): BMA1539 (Q62JE0)
- Burkholderia mallei (strain NCTC 10229): BMA10229_A3272 (A2SB89)
- Burkholderia mallei (strain NCTC 10247): BMA10247_1311 (A3MKS6)
- Burkholderia mallei (strain SAVP1): BMASAVP1_A2039 (A1V552)
- Burkholderia multivorans (strain ATCC 17616 / 249): Bmul_1273 (A9AIN0)
- Burkholderia orbicola (strain AU 1054): Bcen_6074 (Q1BHG6)
- Burkholderia orbicola (strain MC0-3): Bcenmc03_2023 (B1JUD4)
- Burkholderia pseudomallei (strain 1106a): BURPS1106A_2476 (A3NWL4)
- Burkholderia pseudomallei (strain 1710b): BURPS1710b_2566 (Q3JR45)
- Burkholderia pseudomallei (strain 668): BURPS668_2420 (A3NAT0)
- Burkholderia pseudomallei (strain K96243): BPSL2143 (Q63T28)
- Burkholderia thailandensis (strain ATCC 700388 / DSM 13276 / CCUG 48851 / CIP 106301 / E264): BTH_I2043 (Q2SWY2)
- Burkholderia vietnamiensis (strain G4 / LMG 22486) (Burkholderia cepacia (strain R1808)): Bcep1808_1909 (A4JF59)
- Chromobacterium violaceum (strain ATCC 12472 / DSM 30191 / JCM 1249 / CCUG 213 / NBRC 12614 / NCIMB 9131 / NCTC 9757 / MK): CV_3710 (Q7NRS0)
- Chromohalobacter israelensis (strain ATCC BAA-138 / DSM 3043 / CIP 106854 / NCIMB 13768 / 1H11) (Chromohalobacter salexigens): Csal_2063 (Q1QVU4)
- Citrobacter koseri (strain ATCC BAA-895 / CDC 4225-83 / SGSC4696): CKO_01727 (A8AH93)
- Colwellia psychrerythraea (strain 34H / ATCC BAA-681) (Vibrio psychroerythus): CPS_3013 (Q47ZQ7)
- Cronobacter sakazakii (strain ATCC BAA-894) (Enterobacter sakazakii): ESA_02103 (A7MP11)
- Cupriavidus metallidurans (strain ATCC 43123 / DSM 2839 / NBRC 102507 / CH34) (Ralstonia metallidurans): Rmet_1452 (Q1LNE1)
- Cupriavidus necator (strain ATCC 17699 / DSM 428 / KCTC 22496 / NCIMB 10442 / H16 / Stanier 337) (Ralstonia eutropha): H16_A2039 (Q0KA32)
- Cupriavidus pinatubonensis (strain JMP 134 / LMG 1197) (Cupriavidus necator (strain JMP 134)): Reut_A1865 (Q470F3)
- Dechloromonas aromatica (strain RCB): Daro_1758 (Q47F76)
- Deinococcus geothermalis (strain DSM 11300 / CIP 105573 / AG-3a): Dgeo_0622 (Q1J0R0)
- Deinococcus radiodurans (strain ATCC 13939 / DSM 20539 / JCM 16871 / CCUG 27074 / LMG 4051 / NBRC 15346 / NCIMB 9279 / VKM B-1422 / R1): DR_1728 (Q9RTN2)
- Delftia acidovorans (strain DSM 14801 / SPH-1): Daci_5065 (A9BMZ9)
- Desulfotalea psychrophila (strain LSv54 / DSM 12343): DP2529 (Q6AK68)
- Dichelobacter nodosus (strain VCS1703A): DNO_0628 (A5EVB6)
- Ectopseudomonas mendocina (strain ymp) (Pseudomonas mendocina): Pmen_2084 (A4XU29)
- Enterobacter agglomerans (Erwinia herbicola) (Pantoea agglomerans): ydiA (O54458)
- Enterobacter sp. (strain 638): Ent638_1744 (A4W9P3)
- Erwinia tasmaniensis (strain DSM 17950 / CFBP 7177 / CIP 109463 / NCPPB 4357 / Et1/99): ETA_18250 (B2VK01)
- Escherichia coli (strain 55989 / EAEC): ppsR (B7L6H6)
- Escherichia coli (strain ATCC 8739 / DSM 1576 / NBRC 3972 / NCIMB 8545 / WDCM 00012 / Crooks): ppsR (B1IQ53)
- Escherichia coli (strain K12 / DH10B): ppsR (B1XG10)
- Escherichia coli (strain K12 / MC4100 / BW2952): ppsR (C4ZYG5)
- Escherichia coli (strain K12): ppsR (P0A8A4)
- Escherichia coli (strain SE11): ppsR (B6I8Q8)
- Escherichia coli (strain SMS-3-5 / SECEC): ppsR (B1LE27)
- Escherichia coli (strain UTI89 / UPEC): ppsR (Q1RB92)
- Escherichia coli O127:H6 (strain E2348/69 / EPEC): ppsR (B7US42)
- Escherichia coli O139:H28 (strain E24377A / ETEC): ppsR (A7ZMH0)
- Escherichia coli O157:H7: ppsR (P0A8A6)
- Escherichia coli O157:H7 (strain EC4115 / EHEC): ppsR (B5YPZ1)
- Escherichia coli O17:K52:H18 (strain UMN026 / ExPEC): ppsR (B7N541)
- Escherichia coli O1:K1 / APEC: ppsR (A1ABP0)
- Escherichia coli O45:K1 (strain S88 / ExPEC): ppsR (B7MAR4)
- Escherichia coli O6:H1 (strain CFT073 / ATCC 700928 / UPEC): ppsR (P0A8A5)
- Escherichia coli O6:K15:H31 (strain 536 / UPEC): ppsR (Q0THC5)
- Escherichia coli O7:K1 (strain IAI39 / ExPEC): ppsR (B7NTS8)
- Escherichia coli O8 (strain IAI1): ppsR (B7M1B1)
- Escherichia coli O81 (strain ED1a): ppsR (B7MVI2)
- Escherichia coli O9:H4 (strain HS): ppsR (A8A0P5)
- Escherichia fergusonii (strain ATCC 35469 / DSM 13698 / CCUG 18766 / IAM 14443 / JCM 21226 / LMG 7866 / NBRC 102419 / NCTC 12128 / CDC 0568-73): ppsR (B7LQ85)
- Hahella chejuensis (strain KCTC 2396): HCH_02122 (Q2SK73)
- Halorhodospira halophila (strain DSM 244 / SL1) (Ectothiorhodospira halophila (strain DSM 244 / SL1)): Hhal_0219 (A1WTK1)
- Herminiimonas arsenicoxydans: HEAR1351 (A4G4T7)
- Idiomarina loihiensis (strain ATCC BAA-735 / DSM 15497 / L2-TR): IL1317 (Q5QZ06)
- Janthinobacterium sp. (strain Marseille) (Minibacterium massiliensis): mma_2042 (A6SZN5)
- Klebsiella pneumoniae subsp. pneumoniae (strain ATCC 700721 / MGH 78578): KPN78578_21280 (A6TAG8)
- Klebsiella variicola (strain 342) (Klebsiella pneumoniae): KPK_2157 (B5XQE5)
- Laribacter hongkongensis (strain HLHK9): LHK_02669 (C1DCN2)
- Legionella pneumophila (strain Corby): LPC_0949 (A5IC23)
- Legionella pneumophila (strain Lens): lpl1498 (Q5WWF5)
- Legionella pneumophila (strain Paris): lpp1485 (Q5X535)
- Legionella pneumophila subsp. pneumophila (strain Philadelphia 1 / ATCC 33152 / DSM 7513): lpg1528 (Q5ZVB2)
- Leptothrix cholodnii (strain ATCC 51168 / LMG 8142 / SP-6) (Leptothrix discophora (strain SP-6)): Lcho_2834 (B1XXH9)
- Marinobacter nauticus (strain ATCC 700491 / DSM 11845 / VT8) (Marinobacter aquaeolei): Maqu_1884 (A1U1U7)
- Methylibium petroleiphilum (strain ATCC BAA-1232 / LMG 22953 / PM1): Mpe_A1520 (A2SFZ3)
- Methylobacillus flagellatus (strain ATCC 51484 / DSM 6875 / VKM B-1610 / KT): Mfla_2204 (Q1GZ66)
- Neisseria gonorrhoeae (strain ATCC 700825 / FA 1090): NGO_0202 (Q5FA32)
- Neisseria gonorrhoeae (strain NCCP11945): NGK_0333 (B4RJM3)
- Neisseria meningitidis serogroup A / serotype 4A (strain DSM 15465 / Z2491): NMA0827 (Q9JVI4)
- Neisseria meningitidis serogroup B (strain ATCC BAA-335 / MC58): NMB0619 (Q9K0I1)
- Neisseria meningitidis serogroup C (strain 053442): NMCC_0567 (A9M2P6)
- Neisseria meningitidis serogroup C / serotype 2a (strain ATCC 700532 / DSM 15464 / FAM18): NMC0562 (A1KSM7)
- Nitrosomonas europaea (strain ATCC 19718 / CIP 103999 / KCTC 2705 / NBRC 14298): NE2358 (Q81ZK5)
- Nitrosomonas eutropha (strain DSM 101675 / C91 / Nm57): Neut_0869 (Q0AHQ0)
- Nitrosospira multiformis (strain ATCC 25196 / NCIMB 11849 / C 71): Nmul_A0997 (Q2YAC1)
- Paraburkholderia phytofirmans (strain DSM 17436 / LMG 22146 / PsJN) (Burkholderia phytofirmans): Bphyt_2439 (B2T5H8)
- Paraburkholderia xenovorans (strain LB400): Bxeno_A2719 (Q13XD2)
- Paracidovorax citrulli (strain AAC00-1) (Acidovorax citrulli): Aave_1381 (A1TLY4)
- Pectobacterium atrosepticum (strain SCRI 1043 / ATCC BAA-672) (Erwinia carotovora subsp. atroseptica): ECA1852 (Q6D636)
- Photobacterium profundum (strain SS9): PBPRA1750 (Q6LRB9)
- Photorhabdus laumondii subsp. laumondii (strain DSM 15139 / CIP 105565 / TT01) (Photorhabdus luminescens subsp. laumondii): plu2629 (Q7N3T4)
- Polaromonas naphthalenivorans (strain CJ2): Pnap_2400 (A1VPX9)
- Polaromonas sp. (strain JS666 / ATCC BAA-500): Bpro_3043 (Q128T5)
- Pseudoalteromonas atlantica (strain T6c / ATCC BAA-1087): Patl_1743 (Q15V24)
- Pseudoalteromonas translucida (strain TAC 125): PSHAb0558 (Q3ICL0)
- Pseudomonas aeruginosa (strain ATCC 15692 / DSM 22644 / CIP 104116 / JCM 14847 / LMG 12228 / 1C / PRS 101 / PAO1): PA1769 (Q9I2X0)
- Pseudomonas aeruginosa (strain LESB58): PLES_35601 (B7VBB0)
- Pseudomonas aeruginosa (strain UCBPP-PA14): PA14_41680 (Q02KR0)
- Pseudomonas entomophila (strain DSM 28517 / CCUG 61470 / CECT 7985 / L48): PSEEN1741 (Q1ICM7)
- Pseudomonas fluorescens (strain ATCC BAA-477 / NRRL B-23932 / Pf-5): PFL_1868 (Q4KFJ6)
- Pseudomonas fluorescens (strain Pf0-1): Pfl01_1769 (Q3KFE4)
- Pseudomonas fluorescens (strain SBW25): PFLU_4621 (C3K116)
- Pseudomonas putida (strain ATCC 47054 / DSM 6125 / CFBP 8728 / NCIMB 11950 / KT2440): PP_2081 (Q88L54)
- Pseudomonas putida (strain ATCC 700007 / DSM 6899 / JCM 31910 / BCRC 17059 / LMG 24140 / F1): Pput_3659 (A5W6M3)
- Pseudomonas putida (strain GB-1): PputGB1_1592 (B0KG76)
- Pseudomonas putida (strain W619): PputW619_1599 (B1J593)
- Pseudomonas savastanoi pv. phaseolicola (strain 1448A / Race 6) (Pseudomonas syringae pv. phaseolicola (strain 1448A / Race 6)): PSPPH_2060 (Q48JZ6)
- Pseudomonas syringae pv. syringae (strain B728a): Psyr_2089 (Q4ZUP0)
- Pseudomonas syringae pv. tomato (strain ATCC BAA-871 / DC3000): PSPTO_2291 (Q883Q9)
- Psychrobacter arcticus (strain DSM 17307 / VKM B-2377 / 273-4): Psyc_1334 (Q4FS24)
- Psychrobacter cryohalolentis (strain ATCC BAA-1226 / DSM 17306 / VKM B-2378 / K5): Pcryo_1035 (Q1QBY7)
- Ralstonia nicotianae (strain ATCC BAA-1114 / GMI1000) (Ralstonia solanacearum): RSc1420 (Q8XZH5)
- Salmonella agona (strain SL483): ppsR (B5F7E7)
- Salmonella choleraesuis (strain SC-B67): ppsR (Q57PT8)
- Salmonella dublin (strain CT_02021853): ppsR (B5FJ93)
- Salmonella enteritidis PT4 (strain P125109): ppsR (B5QVV3)
- Salmonella gallinarum (strain 287/91 / NCTC 13346): ppsR (B5RAV8)
- Salmonella heidelberg (strain SL476): ppsR (B4TGI5)
- Salmonella newport (strain SL254): ppsR (B4T4P3)
- Salmonella paratyphi A (strain AKU_12601): ppsR (B5BA27)
- Salmonella paratyphi A (strain ATCC 9150 / SARB42): ppsR (Q5PH77)
- Salmonella paratyphi B (strain ATCC BAA-1250 / SPB7): ppsR (A9N171)
- Salmonella paratyphi C (strain RKS4594): ppsR (C0Q632)
- Salmonella schwarzengrund (strain CVM19633): ppsR (B4TUG5)
- Salmonella typhi: ppsR (P67198)
- Salmonella typhimurium (strain LT2 / SGSC1412 / ATCC 700720): ppsR (P67197)
- Shewanella amazonensis (strain ATCC BAA-1098 / SB2B): Sama_2073 (A1S7C2)
- Shewanella baltica (strain OS155 / ATCC BAA-1091): Sbal_2489 (A3D5G9)
- Shewanella baltica (strain OS185): Shew185_2482 (A6WP80)
- Shewanella baltica (strain OS195): Sbal195_2602 (A9L4I0)
- Shewanella baltica (strain OS223): Sbal223_1862 (B8E794)
- Shewanella denitrificans (strain OS217 / ATCC BAA-1090 / DSM 15013): Sden_2010 (Q12MN3)
- Shewanella frigidimarina (strain NCIMB 400): Sfri_2298 (Q081C1)
- Shewanella halifaxensis (strain HAW-EB4): Shal_1704 (B0TPZ1)
- Shewanella loihica (strain ATCC BAA-1088 / PV-4): Shew_1548 (A3QD67)
- Shewanella oneidensis (strain ATCC 700550 / JCM 31522 / CIP 106686 / LMG 19005 / NCIMB 14063 / MR-1): SO_2645 (Q8EDU8)
- Shewanella pealeana (strain ATCC 700345 / ANG-SQ1): Spea_2550 (A8H5N3)
- Shewanella piezotolerans (strain WP3 / JCM 13877): swp_1850 (B8CLG1)
- Shewanella putrefaciens (strain CN-32 / ATCC BAA-453): Sputcn32_2244 (A4Y7N2)
- Shewanella sediminis (strain HAW-EB3): Ssed_1870 (A8FUF8)
- Shewanella sp. (strain ANA-3): Shewana3_1735 (A0KVZ9)
- Shewanella sp. (strain MR-4): Shewmr4_1591 (Q0HJU9)
- Shewanella sp. (strain MR-7): Shewmr7_1666 (Q0HW44)
- Shewanella sp. (strain W3-18-1): Sputw3181_1764 (A1RIV6)
- Shewanella woodyi (strain ATCC 51908 / MS32): Swoo_2716 (B1KIE1)
- Shigella boydii serotype 18 (strain CDC 3083-94 / BS512): ppsR (B2U2K8)
- Shigella boydii serotype 4 (strain Sb227): ppsR (Q321G0)
- Shigella dysenteriae serotype 1 (strain Sd197): ppsR (Q32FJ7)
- Shigella flexneri: ppsR (P0A8A7)
- Shigella flexneri serotype 5b (strain 8401): ppsR (Q0T4R2)
- Shigella sonnei (strain Ss046): ppsR (Q3Z250)
- Sodalis glossinidius (strain morsitans): SG1428 (Q2NT22)
- Stenotrophomonas maltophilia (strain K279a): Smlt2974 (B2FJE7)
- Stenotrophomonas maltophilia (strain R551-3): Smal_2421 (B4SMR2)
- Stutzerimonas stutzeri (strain A1501) (Pseudomonas stutzeri): PST_2038 (A4VL58)
- Thiobacillus denitrificans (strain ATCC 25259 / T1): Tbd_0617 (Q3SL47)
- Thiocapsa roseopersicina: Q83WU4
- Variovorax paradoxus (strain S110): Vapar_1815 (C5CUN7)
- Verminephrobacter eiseniae (strain EF01-2): Veis_2049 (A1WJJ2)
- Vibrio atlanticus (strain LGP32) (Vibrio splendidus (strain Mel32)): VS_II1224 (B7VSY8)
- Vibrio campbellii (strain ATCC BAA-1116): VIBHAR_06516 (A7N4V5)
- Vibrio cholerae serotype O1 (strain ATCC 39315 / El Tor Inaba N16961): VC_A0986 (Q9KKW4)
- Vibrio cholerae serotype O1 (strain ATCC 39541 / Classical Ogawa 395 / O395): VC0395_0252 (A5F0Z4)
- Vibrio cholerae serotype O1 (strain M66-2): VCM66_A0945 (C3LWP9)
- Vibrio parahaemolyticus serotype O3:K6 (strain RIMD 2210633): VPA0373 (Q87J80)
- Vibrio vulnificus (strain CMCP6): VV2_0006 (Q8D7Y9)
- Vibrio vulnificus (strain YJ016): VVA0515 (Q7MF05)
- Xanthomonas campestris pv. campestris (strain 8004): XC_1953 (Q4UVA7)
- Xanthomonas campestris pv. campestris (strain ATCC 33913 / DSM 3586 / NCPPB 528 / LMG 568 / P 25): XCC2165 (Q8P8S4)
- Xanthomonas campestris pv. campestris (strain B100): xcc-b100_2016 (B0RSD4)
- Xanthomonas citri pv. citri (strain 306): XAC2042 (Q8PKW5)
- Xanthomonas euvesicatoria pv. vesicatoria (strain 85-10) (Xanthomonas campestris pv. vesicatoria): XCV2203 (Q3BTH9)
- Xanthomonas oryzae pv. oryzae (strain KACC10331 / KXO85): XOO2212 (Q5H0Q5)
- Xanthomonas oryzae pv. oryzae (strain MAFF 311018): XOO2080 (Q2P3P2)
- Xylella fastidiosa (strain 9a5c): XF_1260 (Q9PDW9)
- Xylella fastidiosa (strain M12): Xfasm12_0594 (B0U5U4)
- Xylella fastidiosa (strain M23): XfasM23_0549 (B2I916)
- Xylella fastidiosa (strain Temecula1 / ATCC 700964): PD_0525 (Q87E04)
- Yersinia enterocolitica serotype O:8 / biotype 1B (strain NCTC 13174 / 8081): YE2177 (A1JPI0)
- Yersinia pestis: YPO2410 (Q8ZDY4)
- Yersinia pestis (strain Pestoides F): YPDSF_0739 (A4TIN3)
- Yersinia pestis bv. Antiqua (strain Antiqua): YPA_1754 (Q1C752)
- Yersinia pestis bv. Antiqua (strain Nepal516): YPN_1864 (Q1CII7)
- Yersinia pseudotuberculosis serotype I (strain IP32953): YPTB2319 (Q66A13)
- Yersinia pseudotuberculosis serotype IB (strain PB1/+): YPTS_2394 (B2K5K4)
- Yersinia pseudotuberculosis serotype O:1b (strain IP 31758): YpsIP31758_1736 (A7FHI3)
- Yersinia pseudotuberculosis serotype O:3 (strain YPIII): YPK_1842 (B1JJ39)
